Virtual Cell model: Brown et al 2011 Purkinje Biochem-Electrophysiol SCA (part 3 of 8)

This is the PPR Model, a simplified model of the cerebellar Purkinje neuron that combines electrophysiology with detailed biochemistry. This model accompanies the 2010 manuscript entitled "Virtual NEURON: a Strategy For Merged Biochemical and Electrophysiological Modeling" by Sherry-Ann Brown, Ion Moraru, James Schaff, and Leslie M. Loew.

The PPR model developed in NEURON can be accessed in ModelDb (http://senselab.med.yale.edu/ModelDb/) by searching for the authors. 

Compartment mapping to manuscript description in Figure 1b:

i - soma
ii - maindendite
iii - smoothdistaldendriteshort
iv - smoothdistaldendritelong
v - spinydistaldendrite
vi - adjacentdendrite
vii - spine
viii - IO1smoooth
ix - IO1spiny
x - IO2smooth
xi - IO2spiny
xii - IO3smooth
xiii - IO3spiny
xiv - IO4smooth
xv - IO4spiny
xvi - IO5spiny
xvii - IO6spiny

93. KDGate_h_spinydistden: (nothing) => hKD_spDM [spDM]
   rate = (1000.0 * stim * (hKD_infin - hKD_spDM) / tau_hKD)
   with hKD_infin = (alpha_hKD / (alpha_hKD + beta_hKD)) molecules.um-2, tau_hKD = (1.0 / (1.6 * q10 * (alpha_hKD + beta_hKD))) molecules.um-2.s-1, beta_hKD = (E / (F + exp(((G + v_spinyDM) / H)))), H = -8 1, G = 83 1, F = 1 1, E = 0.0055, alpha_hKD = (A / (B + exp(((C + v_spinyDM) / D)))), D = 8 1, C = 89 1, B = 1 1, A = 0.0015, v_spinyDM = Voltage_spDM mV
   in spDM
94. KDGate_m_IO5spM: (nothing) => mKD_IO5spM [IO5spM]
   rate = (1000.0 * stim * (mKD_infin - mKD_IO5spM) / tau_mKD)
   with mKD_infin = (alpha_mKD / (alpha_mKD + beta_mKD)) molecules.um-2, tau_mKD = (10.0 / (q10 * (alpha_mKD + beta_mKD))) molecules.um-2.s-1, beta_mKD = (E / (F + exp(((G + Voltage_IO5spM) / H)))), H = 14.5 1, G = 99 1, F = 1 1, E = 35, alpha_mKD = (A / (B + exp(((C + Voltage_IO5spM) / D)))), D = -12.5 1, C = 17 1, B = 1 1, A = 8.5
   in IO5spM
95. IP3_degr: IP3_spine [spine] => (nothing)
   rate = (spineBiochemon * Kdegr * (IP3_spine - IP3_CytosolS))
   with Kdegr = 0.14 s-1, IP3_CytosolS = 0.16 uM
   in spine
96. CaTGate_m_spine: (nothing) => mCaT_SM [SM]
   rate = (1000.0 * spineElectrophysiolon * stim * (mCaT_infin - mCaT_SM) / tau_mCaT)
   with mCaT_infin = (alpha_mCaT / (alpha_mCaT + beta_mCaT)) molecules.um-2, tau_mCaT = (1.0 / (q10 * (alpha_mCaT + beta_mCaT))) molecules.um-2.s-1, alpha_mCaT = (A / (B + exp(((C + v_SM) / D)))), D = -8 1, C = 21 1, B = 1 1, A = 2.6, beta_mCaT = (E / (F + exp(((G + v_SM) / H)))), H = 4 1, G = 40 1, F = 1 1, E = 0.18
   in SM
97. KC3Gate_z_smoothdistdenshort: (nothing) => zKC3_smDshortM [smDshortM]
   modifiers: Ca_shell_smooth_distal_dendrite_short [smooth distal dendrite short], Ca_smooth_distal_dendrite_short [smooth distal dendrite short]
   rate = (1000.0 * stim * (zKC3_infin - zKC3_smDshortM) / tau_zKC3)
   with zKC3_infin = (1.0 / (1.0 + alpha_zKC3)) molecules.um-2, alpha_zKC3 = (400.0 / (Ca_shell_smooth_distal_dendrite_short + Ca_smooth_distal_dendrite_short - Ca_basal)) 1.0E-12 m2.item-1
   in smDshortM
98. KAGate_m_spine: (nothing) => mKA_SM [SM]
   rate = (1000.0 * spineElectrophysiolon * stim * (mKA_infin - mKA_SM) / tau_mKA)
   with mKA_infin = (alpha_mKA / (alpha_mKA + beta_mKA)) molecules.um-2, tau_mKA = (1.0 / (q10 * (alpha_mKA + beta_mKA))), beta_mKA = (E / (F + exp(((G + v_SM) / H)))), H = 4 1, G = 30 1, F = 1 1, E = 0.49, alpha_mKA = (A / (B + exp(((C + v_SM) / D)))), D = -12 1, C = 27 1, B = 1 1, A = 1.4
   in SM
99. KC3Gate_m_smoothdistdenlong: (nothing) => mKC3_smDlongM [smDlongM]
   rate = (1000.0 * stim * (mKC3_infin - mKC3_smDlongM) / tau_mKC3)
   with mKC3_infin = (7.5 / (7.5 + beta_mKC3)) molecules.um-2, tau_mKC3 = (1.0 / (7.5 + beta_mKC3)) molecules.um-2.s-1, beta_mKC3 = (E / (F + exp(((G + Voltage_smDlongM) / H)))) 1.0E-12 m2.item-1, H = 14.9 1, G = -35 1, F = 0 1, E = 0.11 1.0E-12 m2.s.item-1
   in smDlongM
100. K23Gate_m_IO4smM: (nothing) => mK23_IO4smM [IO4smM]
   rate = (1000.0 * stim * (mK23_infin - mK23_IO4smM) / tau_mK23)
   with mK23_infin = (25.0 / (25.0 + beta_mK23)), tau_mK23 = (1.0 / (25.0 + beta_mK23)), beta_mK23 = (E / (F + exp(((G + Voltage_IO4smM) / H)))), H = 10 1, G = 5 1, F = 0 1, E = 0.075 1.0E-12 m2.s.item-1
   in IO4smM
101. K23Gate_m_smoothdistdenlong: (nothing) => mK23_smDlongM [smDlongM]
   rate = (1000.0 * stim * (mK23_infin - mK23_smDlongM) / tau_mK23)
   with mK23_infin = (25.0 / (25.0 + beta_mK23)), tau_mK23 = (1.0 / (25.0 + beta_mK23)), beta_mK23 = (E / (F + exp(((G + Voltage_smDlongM) / H)))), H = 10 1, G = 5 1, F = 0 1, E = 0.075 1.0E-12 m2.s.item-1
   in smDlongM
102. K23Gate_z_IO3smM: (nothing) => zK23_IO3smM [IO3smM]
   modifier: Ca_shell_IO3sm [IO3sm]
   rate = (1000.0 * stim * (zK23_infin - zK23_IO3smM) / tau_zK23)
   with zK23_infin = (1.0 / (1.0 + alpha_zK23)) molecules.um-2, alpha_zK23 = (20.0 / Ca_shell_IO3sm) 1.0E-12 m2.item-1
   in IO3smM
103. CaTGate_m_spinydistden: (nothing) => mCaT_spDM [spDM]
   rate = (1000.0 * stim * (mCaT_infin - mCaT_spDM) / tau_mCaT)
   with mCaT_infin = (alpha_mCaT / (alpha_mCaT + beta_mCaT)) molecules.um-2, tau_mCaT = (1.0 / (q10 * (alpha_mCaT + beta_mCaT))) molecules.um-2.s-1, alpha_mCaT = (A / (B + exp(((C + v_spinyDM) / D)))), D = -8 1, C = 21 1, B = 1 1, A = 2.6, beta_mCaT = (E / (F + exp(((G + v_spinyDM) / H)))), H = 4 1, G = 40 1, v_spinyDM = Voltage_spDM mV, F = 1 1, E = 0.18
   in spDM
104. KDGate_h_IO2spM: (nothing) => hKD_IO2spM [IO2spM]
   rate = (scaleGate * stim * (hKD_infin - hKD_IO2spM) / tau_hKD)
   with hKD_infin = (alpha_hKD / (alpha_hKD + beta_hKD)) molecules.um-2, tau_hKD = (1.0 / (1.6 * q10 * (alpha_hKD + beta_hKD))) molecules.um-2.s-1, beta_hKD = (E / (F + exp(((G + Voltage_IO2spM) / H)))), H = -8 1, G = 83 1, F = 1 1, E = 0.0055, alpha_hKD = (A / (B + exp(((C + Voltage_IO2spM) / D)))), D = 8 1, C = 89 1, B = 1 1, A = 0.0015
   in IO2spM
105. KC3Gate_m_IO1smM: (nothing) => mKC3_IO1smM [IO1smM]
   rate = (scaleGate * stim * (mKC3_infin - mKC3_IO1smM) / tau_mKC3)
   with mKC3_infin = (7.5 / (7.5 + beta_mKC3)) molecules.um-2, tau_mKC3 = (1.0 / (7.5 + beta_mKC3)) molecules.um-2.s-1, beta_mKC3 = (E / (F + exp(((G + Voltage_IO1smM) / H)))) 1.0E-12 m2.item-1, H = 14.9 1, G = -35 1, F = 0 1, E = 0.11 1.0E-12 m2.s.item-1
   in IO1smM
106. KhhGate_m_IO5spM: (nothing) => mKhh_IO5spM [IO5spM]
   rate = (1000.0 * stim * (mKhh_infin - mKhh_IO5spM) / tau_mKhh)
   with tau_mKhh = (1.0 / (q10 * (alpha_mKhh + beta_mKhh))) molecules.um-2.s-1, mKhh_infin = (alpha_mKhh / (alpha_mKhh + beta_mKhh)) molecules.um-2, beta_mKhh = (0.125 * exp( - (0.0125 * (65.0 + Voltage_IO5spM)))), alpha_mKhh = (0.01 * ((10.0 * (abs( - (0.1 * (55.0 + Voltage_IO5spM))) < 1.0E-6) * (1.0 + (0.05 * (55.0 + Voltage_IO5spM)))) - ((abs( - (0.1 * (55.0 + Voltage_IO5spM))) > 1.0E-6) * (55.0 + Voltage_IO5spM) / ( - 1.0 + exp( - (0.1 * (55.0 + Voltage_IO5spM)))))))
   in IO5spM
107. KDGate_h_IO5spM: (nothing) => hKD_IO5spM [IO5spM]
   rate = (1000.0 * stim * (hKD_infin - hKD_IO5spM) / tau_hKD)
   with hKD_infin = (alpha_hKD / (alpha_hKD + beta_hKD)) molecules.um-2, tau_hKD = (1.0 / (1.6 * q10 * (alpha_hKD + beta_hKD))) molecules.um-2.s-1, beta_hKD = (E / (F + exp(((G + Voltage_IO5spM) / H)))), H = -8 1, G = 83 1, F = 1 1, E = 0.0055, alpha_hKD = (A / (B + exp(((C + Voltage_IO5spM) / D)))), D = 8 1, C = 89 1, B = 1 1, A = 0.0015
   in IO5spM
108. KDGate_m_adjden: (nothing) => mKD_AM [AM]
   rate = (1000.0 * stim * (mKD_infin - mKD_AM) / tau_mKD)
   with mKD_infin = (alpha_mKD / (alpha_mKD + beta_mKD)) molecules.um-2, tau_mKD = (10.0 / (q10 * (alpha_mKD + beta_mKD))) molecules.um-2.s-1, beta_mKD = (E / (F + exp(((G + v_AM) / H)))), H = 14.5 1, G = 99 1, F = 1 1, E = 35, alpha_mKD = (A / (B + exp(((C + v_AM) / D)))), D = -12.5 1, C = 17 1, B = 1 1, A = 8.5
   in AM
109. D28kB_deg_adjacent_dendrite: D28kB_adjacent_dendrite [adjacent dendrite] => (nothing)
   modifier: D28kB_spine [spine]
   rate = (biochemOn * ((D * (rneck ^ 2.0) * (D28kB_adjacent_dendrite - D28kB_spine) / lneck / (r_d ^ 2.0) / l_star) + (D * (D28kB_adjacent_dendrite - D28kB_F) / l_star / lc)))
   with D = 28 um2.s-1, D28kB_F = 4.16951 uM
   in adjacent dendrite
110. CalciumBuffering: (nothing) => Ca_shell_soma [soma]
   rate = (bufferon * (Ca_inf - Ca_shell_soma) / taur)
   in soma
111. CalciumBuffering_SmoothDendrite1: (nothing) => Ca_shell_IO1sp [IO1sp]
   rate = (bufferon * (Ca_inf - Ca_shell_IO1sp) / taur)
   in IO1sp
112. K23Gate_z_maindend: (nothing) => zK23_MM [MM]
   modifier: Ca_shell_main_dendrite [main dendrite]
   rate = (1000.0 * stim * (zK23_infin - zK23_MM) / tau_zK23)
   with zK23_infin = (1.0 / (1.0 + alpha_zK23)) molecules.um-2, alpha_zK23 = (20.0 / Ca_shell_main_dendrite) 1.0E-12 m2.item-1
   in MM
113. CG_d: CG_spine [spine] => (nothing)
   modifier: CG_adjacent_dendrite [adjacent dendrite]
   rate = (0.75 * cgbon * spineBiochemon * D * (CG_spine - CG_adjacent_dendrite) * (rneck ^ 2.0) / lneck / (rspine ^ 3.0))
   with D = 15 um2.s-1
   in spine
114. CaP2Gate_m_maindend: (nothing) => mCaP2_MM [MM]
   rate = (1000.0 * stim * (mCaP2_infin - mCaP2_MM) / tau_mCaP2)
   with mCaP2_infin = (alpha_mCaP2 / (alpha_mCaP2 + beta_mCaP2)) molecules.um-2, tau_mCaP2 = (1.0 / (q10 * (alpha_mCaP2 + beta_mCaP2))), beta_mCaP2 = (E / (F + exp(((G + v_MM) / H)))), H = 14.5 1, G = 74 1, F = 1 1, E = 35, alpha_mCaP2 = (A / (B + exp(((C + v_MM) / D)))), D = -12.5 1, C = -8 1, B = 1 1, A = 8.5
   in MM
115. PABCa_deg_adjacent_dendrite: PABCa_adjacent_dendrite [adjacent dendrite] => (nothing)
   modifier: PABCa_spine [spine]
   rate = (biochemOn * ((D * (rneck ^ 2.0) * (PABCa_adjacent_dendrite - PABCa_spine) / lneck / (r_d ^ 2.0) / l_star) + (D * (PABCa_adjacent_dendrite - PABCa_F) / l_star / lc)))
   with D = 43 um2.s-1, PABCa_F = 16.3248 uM
   in adjacent dendrite
116. KC3Gate_z_smoothdistdenlong: (nothing) => zKC3_smDlongM [smDlongM]
   modifiers: Ca_shell_smooth_distal_dendrite_long [smooth distal dendrite long], Ca_smooth_distal_dendrite_long [smooth distal dendrite long]
   rate = (1000.0 * stim * (zKC3_infin - zKC3_smDlongM) / tau_zKC3)
   with zKC3_infin = (1.0 / (1.0 + alpha_zKC3)) molecules.um-2, alpha_zKC3 = (400.0 / (Ca_shell_smooth_distal_dendrite_long + Ca_smooth_distal_dendrite_long - Ca_basal)) 1.0E-12 m2.item-1
   in smDlongM
117. K23Gate_z_smoothdistdenlong: (nothing) => zK23_smDlongM [smDlongM]
   modifiers: Ca_shell_smooth_distal_dendrite_long [smooth distal dendrite long], Ca_smooth_distal_dendrite_long [smooth distal dendrite long]
   rate = (1000.0 * stim * (zK23_infin - zK23_smDlongM) / tau_zK23)
   with zK23_infin = (1.0 / (1.0 + alpha_zK23)) molecules.um-2, alpha_zK23 = (20.0 / (Ca_shell_smooth_distal_dendrite_long + Ca_smooth_distal_dendrite_long - Ca_basal)) 1.0E-12 m2.item-1
   in smDlongM
118. KDGate_m_spinydistden: (nothing) => mKD_spDM [spDM]
   rate = (1000.0 * stim * (mKD_infin - mKD_spDM) / tau_mKD)
   with mKD_infin = (alpha_mKD / (alpha_mKD + beta_mKD)) molecules.um-2, tau_mKD = (10.0 / (q10 * (alpha_mKD + beta_mKD))) molecules.um-2.s-1, beta_mKD = (E / (F + exp(((G + v_spinyDM) / H)))), H = 14.5 1, G = 99 1, F = 1 1, E = 35, alpha_mKD = (A / (B + exp(((C + v_spinyDM) / D)))), v_spinyDM = Voltage_spDM mV, D = -12.5 1, C = 17 1, B = 1 1, A = 8.5
   in spDM
119. KAGate_m_IO2smM: (nothing) => mKA_IO2smM [IO2smM]
   rate = (scaleGate * stim * (mKA_infin - mKA_IO2smM) / tau_mKA)
   with mKA_infin = (alpha_mKA / (alpha_mKA + beta_mKA)) molecules.um-2, tau_mKA = (1.0 / (q10 * (alpha_mKA + beta_mKA))) molecules.um-2.s-1, beta_mKA = (E / (F + exp(((G + Voltage_IO2smM) / H)))), H = 4 1, G = 30 1, F = 1 1, E = 0.49, alpha_mKA = (A / (B + exp(((C + Voltage_IO2smM) / D)))), D = -12 1, C = 27 1, B = 1 1, A = 1.4
   in IO2smM
120. CaTGate_m_IO2spM: (nothing) => mCaT_IO2spM [IO2spM]
   rate = (scaleGate * stim * (mCaT_infin - mCaT_IO2spM) / tau_mCaT)
   with mCaT_infin = (alpha_mCaT / (alpha_mCaT + beta_mCaT)) molecules.um-2, tau_mCaT = (1.0 / (q10 * (alpha_mCaT + beta_mCaT))) molecules.um-2.s-1, alpha_mCaT = (A / (B + exp(((C + Voltage_IO2spM) / D)))), D = -8 1, C = 21 1, B = 1 1, A = 2.6, beta_mCaT = (E / (F + exp(((G + Voltage_IO2spM) / H)))), H = 4 1, G = 40 1, F = 1 1, E = 0.18
   in IO2spM
121. KAGate_m_spinydistden: (nothing) => mKA_spDM [spDM]
   rate = (1000.0 * stim * (mKA_infin - mKA_spDM) / tau_mKA)
   with mKA_infin = (alpha_mKA / (alpha_mKA + beta_mKA)) molecules.um-2, tau_mKA = (1.0 / (q10 * (alpha_mKA + beta_mKA))), beta_mKA = (E / (F + exp(((G + v_spinyDM) / H)))), H = 4 1, G = 30 1, F = 1 1, E = 0.49, alpha_mKA = (A / (B + exp(((C + v_spinyDM) / D)))), v_spinyDM = Voltage_spDM mV, D = -12 1, C = 27 1, B = 1 1, A = 1.4
   in spDM
122. drive_pump_spine: (nothing) => Ca_spine [spine]
   rate = (pumpon * drive_pump)
   with drive_pump = - (Ca_spine * kt / (Ca_spine + kd)) uM.s-1, pumpon = 1 1
   in spine
123. CaP2Gate_m_IO1spM: (nothing) => mCaP2_IO1spM [IO1spM]
   rate = (scaleGate * stim * (mCaP2_infin - mCaP2_IO1spM) / tau_mCaP2)
   with mCaP2_infin = (alpha_mCaP2 / (alpha_mCaP2 + beta_mCaP2)) molecules.um-2, tau_mCaP2 = (1.0 / (q10 * (alpha_mCaP2 + beta_mCaP2))) molecules.um-2.s-1, beta_mCaP2 = (E / (F + exp(((G + Voltage_IO1spM) / H)))), H = 14.5 1, G = 74 1, F = 1 1, E = 35, alpha_mCaP2 = (A / (B + exp(((C + Voltage_IO1spM) / D)))), D = -12.5 1, C = -8 1, B = 1 1, A = 8.5
   in IO1spM
124. KAGate_h_maindend: (nothing) => hKA_MM [MM]
   rate = (1000.0 * stim * (hKA_infin - hKA_MM) / tau_hKA)
   with tau_hKA = (1.0 / (q10 * (alpha_hKA + beta_hKA))), hKA_infin = (alpha_hKA / (alpha_hKA + beta_hKA)) molecules.um-2, beta_hKA = (E / (F + exp(((G + v_MM) / H)))), H = -10 1, G = 13 1, F = 1 1, E = 1.3, alpha_hKA = (A / (B + exp(((C + v_MM) / D)))), D = 8 1, C = 50 1, B = 1 1, A = 0.0175
   in MM
125. KhhGate_m_IO6spM: (nothing) => mKhh_IO6spM [IO6spM]
   rate = (1000.0 * stim * (mKhh_infin - mKhh_IO6spM) / tau_mKhh)
   with tau_mKhh = (1.0 / (q10 * (alpha_mKhh + beta_mKhh))) molecules.um-2.s-1, mKhh_infin = (alpha_mKhh / (alpha_mKhh + beta_mKhh)) molecules.um-2, beta_mKhh = (0.125 * exp( - (0.0125 * (65.0 + Voltage_IO6spM)))), alpha_mKhh = (0.01 * ((10.0 * (abs( - (0.1 * (55.0 + Voltage_IO6spM))) < 1.0E-6) * (1.0 + (0.05 * (55.0 + Voltage_IO6spM)))) - ((abs( - (0.1 * (55.0 + Voltage_IO6spM))) > 1.0E-6) * (55.0 + Voltage_IO6spM) / ( - 1.0 + exp( - (0.1 * (55.0 + Voltage_IO6spM)))))))
   in IO6spM
126. KC3Gate_z_IO3spM: (nothing) => zKC3_IO3spM [IO3spM]
   modifier: Ca_shell_IO3sp [IO3sp]
   rate = (1000.0 * stim * (zKC3_infin - zKC3_IO3spM) / tau_zKC3)
   with zKC3_infin = (1.0 / (1.0 + alpha_zKC3)) molecules.um-2, alpha_zKC3 = (400.0 / Ca_shell_IO3sp) 1.0E-12 m2.item-1
   in IO3spM
127. CaEGate_m_IO2smM: (nothing) => mCaE_IO2smM [IO2smM]
   rate = (scaleGate * stim * (mCaE_infin - mCaE_IO2smM) / tau_mCaE)
   with mCaE_infin = (alpha_mCaE / (alpha_mCaE + beta_mCaE)) molecules.um-2, tau_mCaE = (4.0 / (q10 * (alpha_mCaE + beta_mCaE))) molecules.um-2.s-1, beta_mCaE = (E / (F + exp(((G + Voltage_IO2smM) / H)))), H = 4 1, G = 26 1, F = 1 1, E = 0.18, alpha_mCaE = (A / (B + exp(((C + Voltage_IO2smM) / D)))), D = -8 1, C = 7 1, B = 1 1, A = 2.6
   in IO2smM
128. CaTGate_h_IO4spM: (nothing) => hCaT_IO4spM [IO4spM]
   rate = (1000.0 * stim * (hCaT_infin - hCaT_IO4spM) / tau_hCaT)
   with hCaT_infin = (alpha_hCaT / (alpha_hCaT + beta_hCaT)) molecules.um-2, tau_hCaT = (1.0 / (q10 * (alpha_hCaT + beta_hCaT))) molecules.um-2.s-1, beta_hCaT = (E / (F + exp(((G + Voltage_IO4spM) / H)))), H = -10 1, G = 50 1, F = 1 1, E = 0.19, alpha_hCaT = (A / (B + exp(((C + Voltage_IO4spM) / D)))), D = 8 1, C = 40 1, B = 1 1, A = 0.0025
   in IO4spM
129. NaPGate_m_soma: (nothing) => mNaP_PM [PM]
   rate = (1000.0 * stim * (mNaP_infin - mNaP_PM) / tau_mNaP)
   with mNaP_infin = (alpha_mNaP / (alpha_mNaP + beta_mNaP)) molecules.um-2, tau_mNaP = (1.0 / (q10 * (alpha_mNaP + beta_mNaP))), alpha_mNaP = (A / (B + exp(((C + v) / D)))), D = -16 1, C = -18 1, B = 1 1, A = 200, beta_mNaP = (E / (F + exp(((G + v) / H)))), H = 8 1, G = 58 1, F = 1 1, E = 25
   in PM
130. KAGate_h_IO3smM: (nothing) => hKA_IO3smM [IO3smM]
   rate = (1000.0 * stim * (hKA_infin - hKA_IO3smM) / tau_hKA)
   with tau_hKA = (1.0 / (q10 * (alpha_hKA + beta_hKA))) molecules.um-2.s-1, hKA_infin = (alpha_hKA / (alpha_hKA + beta_hKA)) molecules.um-2, beta_hKA = (E / (F + exp(((G + Voltage_IO3smM) / H)))), H = -10 1, G = 13 1, F = 1 1, E = 1.3, alpha_hKA = (A / (B + exp(((C + Voltage_IO3smM) / D)))), D = 8 1, C = 50 1, B = 1 1, A = 0.0175
   in IO3smM
131. K23Gate_m_IO3spM: (nothing) => mK23_IO3spM [IO3spM]
   rate = (1000.0 * stim * (mK23_infin - mK23_IO3spM) / tau_mK23)
   with mK23_infin = (25.0 / (25.0 + beta_mK23)), tau_mK23 = (1.0 / (25.0 + beta_mK23)), beta_mK23 = (E / (F + exp(((G + Voltage_IO3spM) / H)))), H = 10 1, G = 5 1, F = 0 1, E = 0.075 1.0E-12 m2.s.item-1
   in IO3spM
132. KMGate_m_smoothdistdenlong: (nothing) => mKM_smDlongM [smDlongM]
   rate = (1000.0 * stim * (mKM_infin - mKM_smDlongM) / tau_mKM)
   with mKM_infin = (1.0 / (1.0 + exp( - (0.1 * (35.0 + Voltage_smDlongM))))) molecules.um-2, tau_mKM = (200.0 / (3.3 * q10 * (exp((0.025 * (35.0 + Voltage_smDlongM))) + exp( - (0.05 * (35.0 + Voltage_smDlongM)))))) molecules.um-2.s-1
   in smDlongM
133. KhhGate_m_IO3smM: (nothing) => mKhh_IO3smM [IO3smM]
   rate = (1000.0 * stim * (mKhh_infin - mKhh_IO3smM) / tau_mKhh)
   with tau_mKhh = (1.0 / (q10 * (alpha_mKhh + beta_mKhh))) molecules.um-2.s-1, mKhh_infin = (alpha_mKhh / (alpha_mKhh + beta_mKhh)) molecules.um-2, beta_mKhh = (0.125 * exp( - (0.0125 * (65.0 + Voltage_IO3smM)))), alpha_mKhh = (0.01 * ((10.0 * (abs( - (0.1 * (55.0 + Voltage_IO3smM))) < 1.0E-6) * (1.0 + (0.05 * (55.0 + Voltage_IO3smM)))) - ((abs( - (0.1 * (55.0 + Voltage_IO3smM))) > 1.0E-6) * (55.0 + Voltage_IO3smM) / ( - 1.0 + exp( - (0.1 * (55.0 + Voltage_IO3smM)))))))
   in IO3smM
134. KMGate_m_spinydistden: (nothing) => mKM_spDM [spDM]
   rate = (1000.0 * stim * (mKM_infin - mKM_spDM) / tau_mKM)
   with mKM_infin = (1.0 / (1.0 + exp( - (0.1 * (35.0 + v_spinyDM))))) molecules.um-2, tau_mKM = (200.0 / (3.3 * q10 * (exp((0.025 * (35.0 + v_spinyDM))) + exp( - (0.05 * (35.0 + v_spinyDM)))))) molecules.um-2.s-1, v_spinyDM = Voltage_spDM mV
   in spDM
135. KhhGate_m_IO3spM: (nothing) => mKhh_IO3spM [IO3spM]
   rate = (1000.0 * stim * (mKhh_infin - mKhh_IO3spM) / tau_mKhh)
   with tau_mKhh = (1.0 / (q10 * (alpha_mKhh + beta_mKhh))) molecules.um-2.s-1, mKhh_infin = (alpha_mKhh / (alpha_mKhh + beta_mKhh)) molecules.um-2, beta_mKhh = (0.125 * exp( - (0.0125 * (65.0 + Voltage_IO3spM)))), alpha_mKhh = (0.01 * ((10.0 * (abs( - (0.1 * (55.0 + Voltage_IO3spM))) < 1.0E-6) * (1.0 + (0.05 * (55.0 + Voltage_IO3spM)))) - ((abs( - (0.1 * (55.0 + Voltage_IO3spM))) > 1.0E-6) * (55.0 + Voltage_IO3spM) / ( - 1.0 + exp( - (0.1 * (55.0 + Voltage_IO3spM)))))))
   in IO3spM
136. KAGate_m_IO3spM: (nothing) => mKA_IO3spM [IO3spM]
   rate = (1000.0 * stim * (mKA_infin - mKA_IO3spM) / tau_mKA)
   with mKA_infin = (alpha_mKA / (alpha_mKA + beta_mKA)) molecules.um-2, tau_mKA = (1.0 / (q10 * (alpha_mKA + beta_mKA))) molecules.um-2.s-1, beta_mKA = (E / (F + exp(((G + Voltage_IO3spM) / H)))), H = 4 1, G = 30 1, F = 1 1, E = 0.49, alpha_mKA = (A / (B + exp(((C + Voltage_IO3spM) / D)))), D = -12 1, C = 27 1, B = 1 1, A = 1.4
   in IO3spM
137. KMGate_m_spine: (nothing) => mKM_SM [SM]
   rate = (1000.0 * spineElectrophysiolon * stim * (mKM_infin - mKM_SM) / tau_mKM)
   with mKM_infin = (1.0 / (1.0 + exp( - (0.1 * (35.0 + v_SM))))) molecules.um-2, tau_mKM = (200.0 / (3.3 * q10 * (exp((0.025 * (35.0 + v_SM))) + exp( - (0.05 * (35.0 + v_SM)))))) molecules.um-2.s-1
   in SM
138. CalciumBuffering_UC1b1sp: (nothing) => Ca_shell_IO6sp [IO6sp]
   rate = (bufferon * (Ca_inf - Ca_shell_IO6sp) / taur)
   in IO6sp
139. KAGate_h_IO1smM: (nothing) => hKA_IO1smM [IO1smM]
   rate = (scaleGate * stim * (hKA_infin - hKA_IO1smM) / tau_hKA)
   with tau_hKA = (1.0 / (q10 * (alpha_hKA + beta_hKA))) molecules.um-2.s-1, hKA_infin = (alpha_hKA / (alpha_hKA + beta_hKA)) molecules.um-2, beta_hKA = (E / (F + exp(((G + Voltage_IO1smM) / H)))), H = -10 1, G = 13 1, F = 1 1, E = 1.3, alpha_hKA = (A / (B + exp(((C + Voltage_IO1smM) / D)))), D = 8 1, C = 50 1, B = 1 1, A = 0.0175
   in IO1smM
140. KC3Gate_z_IO4smM: (nothing) => zKC3_IO4smM [IO4smM]
   modifier: Ca_shell_IO4sm [IO4sm]
   rate = (1000.0 * stim * (zKC3_infin - zKC3_IO4smM) / tau_zKC3)
   with zKC3_infin = (1.0 / (1.0 + alpha_zKC3)) molecules.um-2, alpha_zKC3 = (400.0 / Ca_shell_IO4sm) 1.0E-12 m2.item-1
   in IO4smM
141. IP3_d: IP3_spine [spine] => (nothing)
   modifier: IP3_adjacent_dendrite [adjacent dendrite]
   rate = (0.75 * spineBiochemon * D * (IP3_spine - IP3_adjacent_dendrite) * (rneck ^ 2.0) / lneck / (rspine ^ 3.0))
   with D = 283 um2.s-1
   in spine
142. CaEGate_m_IO4smM: (nothing) => mCaE_IO4smM [IO4smM]
   rate = (1000.0 * stim * (mCaE_infin - mCaE_IO4smM) / tau_mCaE)
   with mCaE_infin = (alpha_mCaE / (alpha_mCaE + beta_mCaE)) molecules.um-2, tau_mCaE = (4.0 / (q10 * (alpha_mCaE + beta_mCaE))) molecules.um-2.s-1, beta_mCaE = (E / (F + exp(((G + Voltage_IO4smM) / H)))), H = 4 1, G = 26 1, F = 1 1, E = 0.18, alpha_mCaE = (A / (B + exp(((C + Voltage_IO4smM) / D)))), D = -8 1, C = 7 1, B = 1 1, A = 2.6
   in IO4smM
143. K23Gate_m_smoothdistdenshort: (nothing) => mK23_smDshortM [smDshortM]
   rate = (1000.0 * stim * (mK23_infin - mK23_smDshortM) / tau_mK23)
   with mK23_infin = (25.0 / (25.0 + beta_mK23)), tau_mK23 = (1.0 / (25.0 + beta_mK23)), beta_mK23 = (E / (F + exp(((G + Voltage_smDshortM) / H)))), H = 10 1, G = 5 1, F = 0 1, E = 0.075 1.0E-12 m2.s.item-1
   in smDshortM
144. CaTGate_h_smoothdistdenlong: (nothing) => hCaT_smDlongM [smDlongM]
   rate = (1000.0 * stim * (hCaT_infin - hCaT_smDlongM) / tau_hCaT)
   with hCaT_infin = (alpha_hCaT / (alpha_hCaT + beta_hCaT)) molecules.um-2, tau_hCaT = (1.0 / (q10 * (alpha_hCaT + beta_hCaT))) molecules.um-2.s-1, beta_hCaT = (E / (F + exp(((G + Voltage_smDlongM) / H)))), H = -10 1, G = 50 1, F = 1 1, E = 0.19, alpha_hCaT = (A / (B + exp(((C + Voltage_smDlongM) / D)))), D = 8 1, C = 40 1, B = 1 1, A = 0.0025
   in smDlongM
145. IP3deg_adjacent_dendrite: IP3_adjacent_dendrite [adjacent dendrite] => (nothing)
   modifier: IP3_spine [spine]
   rate = (biochemOn * ((D * (rneck ^ 2.0) * (IP3_adjacent_dendrite - IP3_spine) / lneck / (r_d ^ 2.0) / l_star) + (D * (IP3_adjacent_dendrite - IP3_F) / l_star / lc)))
   with D = 283, IP3_F = 0.16
   in adjacent dendrite
146. KAGate_h_IO2spM: (nothing) => hKA_IO2spM [IO2spM]
   rate = (scaleGate * stim * (hKA_infin - hKA_IO2spM) / tau_hKA)
   with tau_hKA = (1.0 / (q10 * (alpha_hKA + beta_hKA))) molecules.um-2.s-1, hKA_infin = (alpha_hKA / (alpha_hKA + beta_hKA)) molecules.um-2, beta_hKA = (E / (F + exp(((G + Voltage_IO2spM) / H)))), H = -10 1, G = 13 1, F = 1 1, E = 1.3, alpha_hKA = (A / (B + exp(((C + Voltage_IO2spM) / D)))), D = 8 1, C = 50 1, B = 1 1, A = 0.0175
   in IO2spM
147. KhGate_m_soma: (nothing) => mKh_PM [PM]
   rate = (1000.0 * stim * ((0.8 * (mKh_infin - mKh_PM) / tau_mKh) + (0.2 * (mKh_infin - mKh_PM) / tau_nKh)))
   with tau_nKh = (319.0 / q10) s, tau_mKh = (38.0 / q10) molecules.um-2.s-1, mKh_infin = (1.0 / (1.0 + exp((0.14285714285714285 * (78.0 + v))))) molecules.um-2
   in PM
148. KAGate_m_IO3smM: (nothing) => mKA_IO3smM [IO3smM]
   rate = (1000.0 * stim * (mKA_infin - mKA_IO3smM) / tau_mKA)
   with mKA_infin = (alpha_mKA / (alpha_mKA + beta_mKA)) molecules.um-2, tau_mKA = (1.0 / (q10 * (alpha_mKA + beta_mKA))) molecules.um-2.s-1, beta_mKA = (E / (F + exp(((G + Voltage_IO3smM) / H)))), H = 4 1, G = 30 1, F = 1 1, E = 0.49, alpha_mKA = (A / (B + exp(((C + Voltage_IO3smM) / D)))), D = -12 1, C = 27 1, B = 1 1, A = 1.4
   in IO3smM
149. KC3Gate_m_maindend: (nothing) => mKC3_MM [MM]
   rate = (1000.0 * stim * (mKC3_infin - mKC3_MM) / tau_mKC3)
   with mKC3_infin = (7.5 / (7.5 + beta_mKC3)) molecules.um-2, tau_mKC3 = (1.0 / (7.5 + beta_mKC3)) molecules.um-2.s-1, beta_mKC3 = (E / (F + exp(((G + v_MM) / H)))) 1.0E-12 m2.item-1, H = 14.9 1, G = -35 1, F = 0 1, E = 0.11 1.0E-12 m2.s.item-1
   in MM
150. KC3Gate_z_IO5spM: (nothing) => zKC3_IO5spM [IO5spM]
   modifier: Ca_shell_IO5sp [IO5sp]
   rate = (1000.0 * stim * (zKC3_infin - zKC3_IO5spM) / tau_zKC3)
   with zKC3_infin = (1.0 / (1.0 + alpha_zKC3)) molecules.um-2, alpha_zKC3 = (400.0 / Ca_shell_IO5sp) 1.0E-12 m2.item-1
   in IO5spM
151. KMGate_m_IO1smM: (nothing) => mKM_IO1smM [IO1smM]
   rate = (scaleGate * stim * (mKM_infin - mKM_IO1smM) / tau_mKM)
   with mKM_infin = (1.0 / (1.0 + exp( - (0.1 * (35.0 + Voltage_IO1smM))))) molecules.um-2, tau_mKM = (200.0 / (3.3 * q10 * (exp((0.025 * (35.0 + Voltage_IO1smM))) + exp( - (0.05 * (35.0 + Voltage_IO1smM)))))) molecules.um-2.s-1
   in IO1smM
152. KAGate_m_maindend: (nothing) => mKA_MM [MM]
   rate = (1000.0 * stim * (mKA_infin - mKA_MM) / tau_mKA)
   with mKA_infin = (alpha_mKA / (alpha_mKA + beta_mKA)) molecules.um-2, tau_mKA = (1.0 / (q10 * (alpha_mKA + beta_mKA))), beta_mKA = (E / (F + exp(((G + v_MM) / H)))), H = 4 1, G = 30 1, F = 1 1, E = 0.49, alpha_mKA = (A / (B + exp(((C + v_MM) / D)))), D = -12 1, C = 27 1, B = 1 1, A = 1.4
   in MM
153. CaP2Gate_m_IO3spM: (nothing) => mCaP2_IO3spM [IO3spM]
   rate = (1000.0 * stim * (mCaP2_infin - mCaP2_IO3spM) / tau_mCaP2)
   with mCaP2_infin = (alpha_mCaP2 / (alpha_mCaP2 + beta_mCaP2)) molecules.um-2, tau_mCaP2 = (1.0 / (q10 * (alpha_mCaP2 + beta_mCaP2))) molecules.um-2.s-1, beta_mCaP2 = (E / (F + exp(((G + Voltage_IO3spM) / H)))), H = 14.5 1, G = 74 1, F = 1 1, E = 35, alpha_mCaP2 = (A / (B + exp(((C + Voltage_IO3spM) / D)))), D = -12.5 1, C = -8 1, B = 1 1, A = 8.5
   in IO3spM
154. KC3Gate_z_IO6spM: (nothing) => zKC3_IO6spM [IO6spM]
   modifier: Ca_shell_IO6sp [IO6sp]
   rate = (1000.0 * stim * (zKC3_infin - zKC3_IO6spM) / tau_zKC3)
   with zKC3_infin = (1.0 / (1.0 + alpha_zKC3)) molecules.um-2, alpha_zKC3 = (400.0 / Ca_shell_IO6sp) 1.0E-12 m2.item-1
   in IO6spM
155. KC3Gate_m_IO3smM: (nothing) => mKC3_IO3smM [IO3smM]
   rate = (1000.0 * stim * (mKC3_infin - mKC3_IO3smM) / tau_mKC3)
   with mKC3_infin = (7.5 / (7.5 + beta_mKC3)) molecules.um-2, tau_mKC3 = (1.0 / (7.5 + beta_mKC3)) molecules.um-2.s-1, beta_mKC3 = (E / (F + exp(((G + Voltage_IO3smM) / H)))) 1.0E-12 m2.item-1, H = 14.9 1, G = -35 1, F = 0 1, E = 0.11 1.0E-12 m2.s.item-1
   in IO3smM
156. D28k_d: D28k_spine [spine] => (nothing)
   modifier: D28k_adjacent_dendrite [adjacent dendrite]
   rate = (0.75 * spineBiochemon * D * (D28k_spine - D28k_adjacent_dendrite) * (rneck ^ 2.0) / lneck / (rspine ^ 3.0))
   with D = 28 um2.s-1
   in spine
157. KAGate_h_IO3spM: (nothing) => hKA_IO3spM [IO3spM]
   rate = (1000.0 * stim * (hKA_infin - hKA_IO3spM) / tau_hKA)
   with tau_hKA = (1.0 / (q10 * (alpha_hKA + beta_hKA))) molecules.um-2.s-1, hKA_infin = (alpha_hKA / (alpha_hKA + beta_hKA)) molecules.um-2, beta_hKA = (E / (F + exp(((G + Voltage_IO3spM) / H)))), H = -10 1, G = 13 1, F = 1 1, E = 1.3, alpha_hKA = (A / (B + exp(((C + Voltage_IO3spM) / D)))), D = 8 1, C = 50 1, B = 1 1, A = 0.0175
   in IO3spM
158. KAGate_m_IO4spM: (nothing) => mKA_IO4spM [IO4spM]
   rate = (1000.0 * stim * (mKA_infin - mKA_IO4spM) / tau_mKA)
   with mKA_infin = (alpha_mKA / (alpha_mKA + beta_mKA)) molecules.um-2, tau_mKA = (1.0 / (q10 * (alpha_mKA + beta_mKA))) molecules.um-2.s-1, beta_mKA = (E / (F + exp(((G + Voltage_IO4spM) / H)))), H = 4 1, G = 30 1, F = 1 1, E = 0.49, alpha_mKA = (A / (B + exp(((C + Voltage_IO4spM) / D)))), D = -12 1, C = 27 1, B = 1 1, A = 1.4
   in IO4spM
159. CGbinding: Ca_spine [spine] + CG_spine [spine] <=> CGB_spine [spine]
   rate = (((Kf * Ca_spine) * CG_spine) - (Kr * CGB_spine))
   with Kf = (1000.0 * spineBiochemon * cgbon) s-1.uM-1, Kr = (19000.0 * spineBiochemon * cgbon) s-1
   in spine
160. KAGate_m_IO1spM: (nothing) => mKA_IO1spM [IO1spM]
   rate = (scaleGate * stim * (mKA_infin - mKA_IO1spM) / tau_mKA)
   with unitFactor = (1.0 / 6.02214179E11) pA.s.mol.molecules-1.C-1, mKA_infin = (alpha_mKA / (alpha_mKA + beta_mKA)) molecules.um-2, tau_mKA = (1.0 / (q10 * (alpha_mKA + beta_mKA))) molecules.um-2.s-1, beta_mKA = (E / (F + exp(((G + Voltage_IO1spM) / H)))), H = 4 1, G = 30 1, F = 1 1, E = 0.49, alpha_mKA = (A / (B + exp(((C + Voltage_IO1spM) / D)))), D = -12 1, C = 27 1, B = 1 1, A = 1.4
   in IO1spM